EC 1.3.1.40: 2-hydroxy-6-oxo-6-phenylhexa-2,4-dienoate reductase

Class: Oxidoreductases (EC 1.-.-.-) > Acting on the CH-CH group of donors (EC 1.3.-.-) > With NAD(+) or NADP(+) as acceptor (EC 1.3.1.-)
Reaction catalysed:
- 2,6-dioxo-6-phenylhexanoate + NADP(+) = 2-hydroxy-6-oxo-6-phenylhexa-2,4-dienoate + NADPH + H(+)
Rhea reactions: 2,6-dioxo-6-phenylhexanoate + NADP(+) = 2-hydroxy-6-oxo-6-phenylhexa-2,4-dienoate + NADPH + H(+) (RHEA:24268)
Comments:
- Broad specificity; reduces a number of compounds produced by Pseudomonas from aromatic hydrocarbons by ring fission.
